Equation: [(1->4)-alpha-D-galacturonosyl](n) + H2O = alpha-D-galacturonate + [(1->4)-alpha-D-galacturonosyl](n-1)
Participants:
- [(1->4)-alpha-D-galacturonosyl](n): POLYMER:14570; formula H2O(C6H7O6)n, charge (0)(-1)n; polymer of CHEBI:140523
- H2O [water]: CHEBI:15377; formula H2O, charge 0; SMILES O
- alpha-D-galacturonate [α-D-galacturonate]: CHEBI:58658; formula C6H9O7, charge -1; SMILES O=C([O-])[C@H]1O[C@H](O)[C@H](O)[C@@H](O)[C@H]1O
- [(1->4)-alpha-D-galacturonosyl](n-1): POLYMER:14572; formula H2O(C6H7O6)n-1, charge (0)(-1)n-1; polymer of CHEBI:140523
Status: approved, chemically balanced.

Enzymes curated in Swiss-Prot (53 proteins, 22 organisms):
- Bacillus subtilis (strain 168): lplD (P39130; experimental; PMID:23416295)
- Lachnoclostridium phytofermentans (strain ATCC 700394 / DSM 18823 / ISDg) (Clostridium phytofermentans): Cphy_3396 (A9KTB9; experimental; PMID:23416295)
- Platanus acerifolia (London plane tree) (Platanus orientalis x Platanus occidentalis): plaa2 (Q6H9K0; experimental; PMID:15208603)
- Rhizopus delemar (strain RA 99-880 / ATCC MYA-4621 / FGSC 9543 / NRRL 43880) (Mucormycosis agent) (Rhizopus arrhizus var. delemar): rpg13 (I1BPS7; experimental; PMID:18935968, PMID:21161225); rpg15 (I1BYM7; experimental; PMID:18935968, PMID:21161225); rpg14 (I1BYN5; experimental; PMID:18935968, PMID:21161225); rpg16 (I1BYN6; experimental; PMID:18935968, PMID:21161225)
- Thermoanaerobacter italicus (strain DSM 9252 / Ab9): Thit_1733 (D3T426; experimental; PMID:23416295)
- Thermoanaerobacterium saccharolyticum (strain DSM 8691 / JW/SL-YS485): Tsac_0200 (I3VRU1; experimental; PMID:23416295)
- Arabidopsis thaliana (Mouse-ear cress): PGA3 (P49062); At3g07850 (P49063)
- Aspergillus fischeri (strain ATCC 1020 / DSM 3700 / CBS 544.65 / FGSC A1164 / JCM 1740 / NRRL 181 / WB 181) (Neosartorya fischeri): rgxC (A1D415); pgxC (A1D7I1); pgxB (A1DAX2); pgaX (A1DLC1)
- Aspergillus flavus (strain ATCC 200026 / FGSC A1120 / IAM 13836 / NRRL 3357 / JCM 12722 / SRRC 167): pgxC (B8MZZ6); pgaX (B8NG16); rgxA (B8NJB0); pgxB (B8NX60)
- Aspergillus fumigatus (strain ATCC MYA-4609 / CBS 101355 / FGSC A1100 / Af293) (Neosartorya fumigata): pgxB (Q4WBK6); pgaX (Q4WCZ8); pgxC (Q4WX94)
- Aspergillus fumigatus (strain CBS 144.89 / FGSC A1163 / CEA10) (Neosartorya fumigata): pgxC (B0XYC4); pgxB (B0YAA4); pgaX (B0YDE8)
- Aspergillus nidulans (strain FGSC A4 / ATCC 38163 / CBS 112.46 / NRRL 194 / M139) (Emericella nidulans): pgaX-2 (Q5ARN5); pgaX-1 (Q5ASG9); pgxB (Q873X6)
- Aspergillus niger: pgxC (Q27UB0); pgxB (Q27UB1); pgxA (Q27UB2); pgaX (Q27UB3); rgxA (Q2EQQ2)
- Aspergillus niger (strain ATCC MYA-4892 / CBS 513.88 / FGSC A1513): rgxA (A2QBB4); pgxC (A2QEW2); pgxB (A2QHG0); pgxA (A2QW66); pgaX (A2R060); rgxC (A2RAY7)
- Aspergillus oryzae (strain ATCC 42149 / RIB 40) (Yellow koji mold): pgxB (Q2TW03); rgxA (Q2UP32); pgxC (Q2UQ40)
- Aspergillus terreus (strain NIH 2624 / FGSC A1156): pgxB (Q0C7H7); pgaX (Q0CGP0); pgxC (Q0CXI3)
- Aspergillus tubingensis: pgaX (Q00293)
- Cochliobolus carbonum (Maize leaf spot fungus) (Bipolaris zeicola): PGX1 (Q00359)
- Oenothera organensis (Evening primrose): (P24548)
- Salsola kali (Prickly saltwort) (Kali turgidum): (W8P8Q3; curator inference)
- Verticillium dahliae (strain VdLs.17 / ATCC MYA-4575 / FGSC 10137) (Verticillium wilt): VDAG_03463 (G2WZM1; curator inference; PMID:34071016)
- Zea mays (Maize): PG1 (P26216); PG9 (P35338); PG2C (P35339)

Literature: PMID:21161225, PMID:18935968, PMID:23416295, PMID:15208603

Enzyme classification: EC 3.2.1.67, galacturonan 1,4-alpha-galacturonidase
Gene Ontology function: GO:0047911 galacturan 1,4-alpha-galacturonidase activity
Cross-references: MetaCyc GALACTURAN-14-ALPHA-GALACTURONIDASE-RXN; KEGG R04320
Rhea entry RHEA:14117.
